fadE34 (Acyl-CoA dehydrogenase FadE34, P96855), Mycobacterium tuberculosis H37Rv

Lipid metabolism enzyme curated in SwissLipids (SLP:000001235). Curated reactions: 2.

1. A + 3beta-hydroxy-chol-5-ene-24-oyl-CoA => hydrogen donor + 3beta-hydroxy-chol-5,22-dien-24-oyl-CoA (RHEA:46321)
2. A + 3-oxo-26,27-bisnor-chol-4-en-24-oyl-CoA => 3-oxo-26,27-bisnor-chol-4,22-dien-24-oyl-CoA + hydrogen donor (RHEA:46685)